L-asparagine biosynthesis III (tRNA-dependent)

Organism: Arabidopsis thaliana
Source: AraCyc 15.0

Steps:
1. tRNAAsn + L-aspartate + ATP => an L-aspartyl-[tRNAAsn] + diphosphate + AMP (EC 6.1.1; RXN490-3616)
   no enzyme is linked to this step in the database
2. L-glutamine + an L-aspartyl-[tRNAAsn] + ATP + H2O => L-glutamate + an L-asparaginyl-[tRNAAsn] + phosphate + ADP + H+ (EC 6.3.5.6; 6.3.5.6-RXN)
   enzyme: anspartyl-tRNA(Asn) amidotransferase, encoded by AT4G34880.2; evidence: computational
   enzyme: asparaginyl-tRNA synthase (glutamine-hydrolysing), encoded by AT4G32915.1, AT1G48520.1; evidence: computational
3. an L-asparaginyl-[tRNAAsn] + H2O => L-asparagine + tRNAAsn + H+ (EC 3.1.1.29; RXN-12460)
   no enzyme is linked to this step in the database

Genes (3): AT4G34880, AT4G32915, GATB

Identifier: PWY490-4
Synonyms: L-asparaginyl-tRNAasn biosynthesis via transamidation; asparaginyl-tRNAasn biosynthesis via transamidation
Pathway class: L-asparagine Biosynthesis; Aminoacyl-tRNA Charging
Evidence: author statement
References: PMID 18441100

Summary:
The formation of aminoacylated tRNAs (aa-tRNAs) plays a central role in protein synthesis. Although most of the 20 aa-tRNAs are synthesized by direct attachment of each amino acid to its cognate transfer RNAs (tRNAs) by aminoacyl-tRNA synthetases (aaRSs), some such as Asn-tRNAasn and Gln-tRNAgln can be synthesized by an indirect and nonconventional method as shown in this pathway.
